Pathway figure: Epigenetic Regulation of Neuroinflammation in Parkinson’s Disease
Paper: Epigenetic Regulation of Neuroinflammation in Parkinson’s Disease. Madiha Rasheed, et al. Int J Mol Sci. 2021 May;22(9):4956. PMC8125491, F6

Caption: The landscape of synergic epigenetic interactions with NF-κB signaling pathway in PD development. The NF-κB signaling pathway is activated on the higher level of α-synuclein deposits. (A) Increased histone H3 acetylation overexpresses the SNCA gene and increases the release of inflammatory cytokines. (B) Similarly, coordination of lncMALAT1 sponging with miR-124 and MEKK3 also enhances NF-κB signaling pathway activation. (C) Hypomethylation of IL-β displayed similar neuroinflammatory effects. Moreover, lower expression of PGC-1α also contributes to NF-κB signaling pathway activation. Altogether, these epigenetic mechanisms interact with each other and with NF-κB signaling pathways to induce neuroinflammation in PD development. Note: ↓ shows downregulated expression, and ↑ shows an upregulated expression.
